Pathway figure: Phosphorylation pattern of proteins in the Ras1-Cyr1-PKA pathway in C
Paper: Analysis of the Candida albicans Phosphoproteome. S. D. Willger, et al. Eukaryot Cell. 2015 May;14(5):474-485. PMC4421004, F5
Candidate Homo sapiens genes, from OCR of the figure and alias matching: PDE1A, PDE1B, PRKAR2A, TPK1, PRKACA, PRKACG, PRKAR1B, PRKAR2B, PRKACB, PDE1C, PRKAR1A, IGLL1

Caption: Phosphorylation pattern of proteins in the Ras1-Cyr1-PKA pathway in C. albicans. (A) Schematic model and the phosphorylation states of the Ras1-Cyr1-PKA pathway in C. albicans. Ras1 activity is governed by Ira2 and Cdc25, which both contain P sites. Ras1 induces adenylate cyclase (Cyr1) to produce cAMP, which inhibits the formation of the protein kinase A complex consisting of the catalytic subunits Tpk1 and -2, and the regulatory subunit Bcy1, by directly binding to Bcy1. Phosphorylation states are depicted by color (open ovals, no phosphorylation; green ovals, <3 P sites; orange ovals, between 4 and 10 P sites; and red jagged ovals, >10 P sites). (B) An alignment of ScBcy1 and CaBcy1 shows high overall similarity. S. cerevisiae Ser145 is within an RRxS/T motif which is recognized by PKA (red box); this serine corresponds to Ser180 in C. albicans. The blue arrows indicate the Bcy1 P sites (Q9HEW1; see Table S3 in the supplemental material).
